Tyrosine-protein kinase SYK (SYK, UniProt P43405)

Organism: Homo sapiens
EC: 2.7.10.2

Function:
Positive effector of BCR-stimulated responses. Couples the B-cell antigen receptor (BCR) to the mobilization of calcium ion either through a phosphoinositide 3-kinase-dependent pathway, when not phosphorylated on tyrosines of the linker region, or through a phospholipase C-gamma-dependent pathway, when phosphorylated on Tyr-348 and Tyr-352. Thus the differential phosphorylation of Syk can determine the pathway by which BCR is coupled to the regulation of intracellular calcium ion. Phosphorylates USP25 and regulates its intracellular levels

Reactions it takes part in:
High affinity immunoglobulin epsilon receptor + Tyrosine-protein kinase SYK => GRB2-associated-binding protein 2 + 1-phosphatidylinositol 4,5-bisphosphate phosphodiesterase gamma-1 + Phosphatidylinositol 3-kinase + Lymphocyte cytosolic protein 2 + Guanine nucleotide exchange factor VAV3 + Linker for activation of T-cells family member 1

Regulation:
Tyrosine-protein kinase Lyn activates (+) Tyrosine-protein kinase SYK